FAM118B (Homo sapiens): relations recorded in Comparative Toxicogenomics Database

FAM118B is affected by (-)-epigallocatechin 3-gallate [PMID 22079256]; Lactic Acid [PMID 30851411]; aflatoxin B1 [PMID 27153756]; all-trans-retinoic acid [PMID 33167477]; bortezomib [PMID 20977926]; copper(II) sulfate [PMID 19549813]; cyclosporin A [PMID 20106945]; dicrotophos [PMID 28302478]; doxorubicin [PMID 29803840]; hydrogen peroxide [PMID 18951874, 20044591]; nickel atom [PMID 23195993]; paracetamol [PMID 21420995, 22230336, 33387578]; potassium chromate [PMID 22079256]; testosterone [PMID 33359661]; trichostatin A [PMID 28542535]; valproic acid [PMID 23179753, 25979313, 28001369].